Reaction: ATP + AMP <-> 2 ADP (SABIO-RK)

Arabidopsis thaliana: adenylate kinase (EC 2.7.4.3), ADK1 (O82514). Source: m6A RNA Degradation Products Are Catabolized by an Evolutionarily Conserved N6-Methyl-AMP Deaminase in Plant and Mammalian Cells (PMID 29884623).
  AMP + ATP => ADP; rate law Michaelis-Menten; recombinant; 30 °C; Km(AMP) 0.00062 ± 0.00011 M, kcat 3.65 ± 1.11 s^-1, concentration(AMP) 1e-05 to 0.004 M, kcat/Km(AMP) 5900 M^-1 s^-1, concentration(ATP) 0.0002 M, concentration(unknown compound) 0.0018 mg/ml
Arabidopsis thaliana: adenylate kinase (EC 2.7.4.3), ADK2 (Q9FK35). Source: m6A RNA Degradation Products Are Catabolized by an Evolutionarily Conserved N6-Methyl-AMP Deaminase in Plant and Mammalian Cells (PMID 29884623).
  AMP + ATP => ADP; rate law Michaelis-Menten; recombinant; 30 °C; concentration(unknown compound) 0.0018 mg/ml, concentration(ATP) 0.0002 M, concentration(AMP) 1e-05 to 0.004 M, kcat/Km(AMP) 3.7e+04 M^-1 s^-1, kcat 3.66 ± 0.91 s^-1, Km(AMP) 9.9e-05 ± 2.7e-05 M
Arabidopsis thaliana: guanylate kinase (EC 2.7.4.8), GK-1 (P93757). Source: Cloning of the guanylate kinase homologues AGK-1 and AGK-2 from Arabidopsis thaliana and characterization of AGK-1 (PMID 10632732).
  ATP + AMP => ADP; concentration(AMP) 0.002 M, specific enz. activity 5e-08 mol s^-1 g^-1, concentration(ATP) 0.002 M
Bacillus subtilis: adenylate kinase (EC 2.7.4.3).
  ATP + AMP => ADP; rate law Michaelis-Menten; recombinant; pH 7.2, 35 °C; concentration(unknown compound) 1e-09 M, Vmax 0.009667 ± 0.0001667 mol s^-1 g^-1, concentration(AMP) 5e-06 to 0.001 M, kcat/Km(AMP) 3333 M^-1 s^-1, Km(AMP) 1.6e-05 ± 2e-06 M, kcat 0.05333 ± 0.001667 s^-1, concentration(ATP) 0.001 M
Bacillus subtilis: adenylate kinase (EC 2.7.4.3), adk (P16304). Source: An adaptive mutation in adenylate kinase that increases organismal fitness is linked to stability-activity trade-offs (PMID 18093993).
  AMP + ATP => ADP; rate law Michaelis-Menten; recombinant; pH 7.2, 27 °C; concentration(ATP) 0.001 M, Vmax 0.006167 ± 0.0001667 mol s^-1 g^-1, kcat 0.035 ± 0.001667 s^-1, concentration(AMP) 5e-06 to 0.001 M, concentration(unknown compound) 1e-09 M, Km(AMP) 1.1e-05 ± 1e-06 M, kcat/Km(AMP) 3333 M^-1 s^-1
  ATP + AMP => ADP; concentration(AMP) 5e-06 to 0.001 M, kcat/Km(AMP) 1167 M^-1 s^-1, concentration(Enzyme) 1e-09 M, Vmax 0.002833 ± 0.0001667 mol s^-1 g^-1, concentration(ATP) 0.001 M, Km(AMP) 1.3e-05 ± 1e-06 M, kcat 0.015 ± 0.001667 s^-1
  ATP + AMP => ADP; kcat/Km(AMP) 1500 M^-1 s^-1, kcat 0.035 ± 0.001667 s^-1, concentration(ATP) 0.001 M, Km(AMP) 2.4e-05 ± 2e-06 M, Vmax 0.0065 ± 0.0001667 mol s^-1 g^-1, concentration(AMP) 5e-06 to 0.001 M, concentration(Enzyme) 1e-09 M
  ATP + AMP => ADP; kcat/Km(AMP) 1333 M^-1 s^-1, concentration(ATP) 0.001 M, concentration(AMP) 5e-06 to 0.001 M, Km(AMP) 4.6e-05 ± 4e-06 M, Vmax 0.01083 ± 0.0001667 mol s^-1 g^-1, concentration(Enzyme) 1e-09 M, kcat 0.06 ± 0.001667 s^-1
  ATP + AMP => ADP; rate law Michaelis-Menten; recombinant; pH 7.2, 45 °C; kcat 0.07333 ± 0.001667 s^-1, Km(AMP) 2.6e-05 ± 3e-06 M, concentration(ATP) 0.001 M, Vmax 0.01333 ± 0.0003333 mol s^-1 g^-1, concentration(unknown compound) 1e-09 M, kcat/Km(AMP) 2833 M^-1 s^-1, concentration(AMP) 5e-06 to 0.001 M
  ATP + AMP => ADP; rate law Michaelis-Menten; recombinant; pH 7.2, 55 °C; concentration(AMP) 5e-06 to 0.001 M, Vmax 0.0185 ± 0.0003333 mol s^-1 g^-1, Km(AMP) 4.8e-05 ± 4e-06 M, kcat 0.1033 ± 0.001667 s^-1, concentration(ATP) 0.001 M, kcat/Km(AMP) 2167 M^-1 s^-1, concentration(unknown compound) 1e-09 M
  AMP + ATP => ADP; kcat 0.1317 ± 0.001667 s^-1, concentration(ATP) 0.001 M, concentration(AMP) 5e-06 to 0.001 M, Km(AMP) 9.4e-05 ± 3e-06 M, Vmax 0.02383 ± 0.0001667 mol s^-1 g^-1, kcat/Km(AMP) 1333 M^-1 s^-1, concentration(Enzyme) 1e-09 M
  ATP + AMP => ADP; rate law Michaelis-Menten; recombinant; pH 7.2, 60 °C; Km(AMP) 7e-05 ± 7e-06 M, Vmax 0.02333 ± 0.0005 mol s^-1 g^-1, concentration(ATP) 0.001 M, concentration(unknown compound) 1e-09 M, kcat 0.135 ± 0.003333 s^-1, kcat/Km(AMP) 2000 M^-1 s^-1, concentration(AMP) 5e-06 to 0.001 M
  AMP + ATP => ADP; kcat/Km(AMP) 1667 M^-1 s^-1, concentration(ATP) 0.001 M, Vmax 0.03433 ± 0.0006667 mol s^-1 g^-1, concentration(AMP) 5e-06 to 0.001 M, concentration(Enzyme) 1e-09 M, kcat 0.1917 ± 0.003333 s^-1, Km(AMP) 0.00011 ± 8e-06 M
Bordetella pertussis: adenylate kinase (EC 2.7.4.3), adk (J7RC67). Source: Structural and physico-chemical characteristics of Bordetella pertussis adenylate kinase, a tryptophan-containing enzyme (PMID 8281944).
  ADP => AMP + ATP; recombinant; pH 7.4, 30 °C; Vmax 0.007 mol s^-1 g^-1, concentration(unknown compound) 0.002 to 0.01 mg/ml, Km(ADP) 0.0001 M
  ATP + AMP => ADP; recombinant; pH 7.4, 30 °C; Km(ATP) 3.6e-05 M, Vmax 0.008933 mol s^-1 g^-1, concentration(unknown compound) 0.002 to 0.01 mg/ml, Km(AMP) 8.2e-05 M, concentration(ATP) 0.0003 M, concentration(AMP) 0.00014 M
Bos taurus: nucleoside-triphosphate---adenylate kinase (EC 2.7.4.10), AK3 (P08760). Source: Mitochondrial ATP:AMP phosphotransferase from beef heart: purification and properties (PMID 6244157).
  ATP + AMP => ADP; tissue heart; rate law Michaelis-Menten; pH 8, 30 °C; concentration(ATP) 0.0001 to 0.005 M, concentration(AMP) 0.005 M, Km(ATP) 0.00035 M, Vmax 0.007483 katal l^-1
  ATP + AMP => ADP; tissue heart; rate law Michaelis-Menten; pH 8, 30 °C; Vmax 0.007483 katal l^-1, concentration(ATP) 0.005 M, concentration(AMP) 0.0001 to 0.005 M, Km(AMP) 0.00012 M
  ADP => AMP + ATP; tissue heart; rate law Michaelis-Menten; pH 8, 30 °C; concentration(ADP) 0.0002 to 0.01 M, Km(ADP) 0.00065 M
Bos taurus: adenylate kinase (EC 2.7.4.3), AK2 (P08166), AK4 (Q0VCP1). Source: Mitochondrial ATP:AMP phosphotransferase from beef heart: purification and properties (PMID 3858849).
  ATP + AMP => ADP; tissue heart; pH 8, 30 °C; Km(AMP) 0.00012 M, Km(ATP) 0.00035 M, concentration(AMP) 0.0001 to 0.005 M, concentration(ATP) 0.0001 to 0.005 M
  ADP => AMP + ATP; tissue heart; pH 8, 30 °C; Km(ADP) 0.00065 M, concentration(ADP) 0.0002 to 0.01 M
Cyprinus carpio: adenylate kinase (EC 2.7.4.3), ak1 (P12115). Source: Crystalline adenylate kinase from carp muscle (PMID 164348).
  AMP + ATP => ADP; tissue muscle; Km(ATP) 0.000203 M, Km(AMP) 0.000114 M
Escherichia coli: adenylate kinase (EC 2.7.4.3), adk (P69441). Source: Zinc, a novel structural element found in the family of bacterial adenylate kinases (PMID 1554691).
  ADP => AMP + ATP; pH 7.4, 30 °C; concentration(unknown compound) 0.002 to 0.03 mg/ml, Km(ADP) 9.2e-05 M, Vmax 0.01008 mol s^-1 g^-1
  AMP + ATP => ADP; pH 7.4, 30 °C; concentration(AMP) 0.00014 M, concentration(ATP) 0 to 0.001 M, Vmax 0.017 mol s^-1 g^-1, concentration(unknown compound) 0.002 to 0.03 mg/ml, Km(ATP) 5.1e-05 M
  AMP + ATP => ADP; pH 7.4, 30 °C; concentration(ATP) 0.001 M, Vmax 0.017 mol s^-1 g^-1, concentration(unknown compound) 0.002 to 0.03 mg/ml, Km(AMP) 3.8e-05 M, concentration(AMP) 0 to 0.00014 M
  ADP => AMP + ATP; inhibited by Bis(5'-adenosyl) pentaphosphate; pH 7.4, 30 °C; concentration(unknown compound) 0.002 to 0.03 mg/ml, Ki(Bis(5'-adenosyl) pentaphosphate) 6e-07 M
Escherichia coli: adenylate kinase (EC 2.7.4.3), adk (P69441). Source: Structural and catalytic characteristics of Escherichia coli adenylate kinase (PMID 3027060).
  ATP + AMP => ADP; recombinant; pH 7.4, 27 °C; Km(ATP) 4.8e-05 M, Vmax 0.02078 M s^-1 g^-1, concentration(unknown compound) 0.002 to 0.05 mg/ml, Km(AMP) 3.8e-05 M
  ADP => AMP + ATP; recombinant; pH 7.4, 27 °C; Km(ADP) 9.2e-05 M, concentration(unknown compound) 0.002 to 0.05 mg/ml
  AMP + ATP => ADP; concentration(Enzyme) 5e-05 M, Kd(ATP) 3.7e-05 M, concentration(ATP) 1e-05 to 0.0004 M
  AMP + ATP => ADP; inhibited by 3'-O-(4-Benzoyl)benzoyl ATP; rate law Competitive inhibition; recombinant; pH 7.4, 27 °C; concentration(3'-O-(4-Benzoyl)benzoyl ATP) 8.5e-05 to 0.000224 M, concentration(ATP) 5e-05 to 0.002 M, Ki(3'-O-(4-Benzoyl)benzoyl ATP) 9.5e-05 M, concentration(AMP) 0.0003 M, concentration(unknown compound) 0.002 to 0.05 mg/ml
  AMP + ATP => ADP; inhibited by Bis(5'-adenosyl) pentaphosphate; rate law Competitive inhibition; recombinant; pH 7.4, 27 °C; Ki(Bis(5'-adenosyl) pentaphosphate) 6e-07 M, concentration(unknown compound) 0.002 to 0.05 mg/ml
  AMP + ATP => ADP; concentration(AMP) 1e-05 to 0.0004 M, concentration(Enzyme) 5e-05 M, Kd(AMP) 3e-05 M
Escherichia coli: adenylate kinase (EC 2.7.4.3), adk (P69441). Source: Structural and physico-chemical characteristics of Bordetella pertussis adenylate kinase, a tryptophan-containing enzyme (PMID 8281944).
  ADP => AMP + ATP; pH 7.4, 30 °C; Km(ADP) 9.2e-05 M, Vmax 0.01008 mol s^-1 g^-1, concentration(unknown compound) 0.002 to 0.01 mg/ml
  ATP + AMP => ADP; pH 7.4, 30 °C; Km(AMP) 3.8e-05 M, concentration(unknown compound) 0.002 to 0.01 mg/ml, concentration(AMP) 0.00014 M, concentration(ATP) 0.0003 M, Km(ATP) 5.1e-05 M, Vmax 0.017 mol s^-1 g^-1
Gallus gallus: adenylate kinase (EC 2.7.4.3).
  AMP + ATP => ADP; recombinant; pH 8, 30 °C; Km(ATP) 3.5e-05 M, concentration(unknown compound) 2e-05 mg/ml, kcat 650 s^-1, Km(AMP) 9.2e-05 M
  ATP + AMP => ADP; recombinant; kcat/Km(AMP) 3.3e+06 M^-1 s^-1, kcat 500 ± 25 s^-1, Km(AMP) 0.00015 ± 1.5e-05 M
Gallus gallus: adenylate kinase (EC 2.7.4.3), AK1 (P05081). Source: Mechanism of Adenylate Kinase. Histidine-36 Is Not Directly Involved in Catalysis, but Protects Cysteine-25 and Stabilizes the Tertiary Structure (PMID 2846042).
  ATP + AMP => ADP; tissue muscle; Km(AMP) 0.00041 M, concentration(Enzyme) 2e-05 mg/ml, Km(ATP) 7.8e-05 M, kcat 595 s^-1
Gallus gallus: adenylate kinase (EC 2.7.4.3), AK1 (P05081). Source: Mechanism of Adenylate Kinase. The Conserved Aspartates 140 and 141 Are Important for Transition State Stabilization Instead of Substrate-Induced Conformational Changes (PMID 8132532).
  ATP + AMP => ADP; tissue muscle; kcat 6 ± 0.3 s^-1, Km(AMP) 0.0014 ± 0.00014 M, kcat/Km(AMP) 4300 M^-1 s^-1
  AMP + ATP => ADP; tissue muscle; recombinant; pH 8, 30 °C; kcat/Km(ATP) 1.55e+07 M^-1 s^-1, Km(ATP) 4.2e-05 ± 4.2e-06 M, Kd(ATP) 0.00016 ± 1.6e-05 M, Kd(AMP) 0.00037 ± 3.7e-05 M, Km(AMP) 9.8e-05 ± 9.8e-06 M, kcat 650 ± 32.5 s^-1, kcat/Km(AMP) 6.6e+06 M^-1 s^-1, concentration(unknown compound) 2e-05 mg/ml
  AMP + ATP => ADP; tissue muscle; kcat/Km(ATP) 3.3e+04 M^-1 s^-1, kcat/Km(AMP) 1.5e+04 M^-1 s^-1, concentration(Enzyme) 2e-05 mg/ml, Kd(AMP) 0.00015 ± 1.5e-05 M, Kd(ATP) 0.00017 ± 1.7e-05 M, kcat 8.3 ± 0.415 s^-1, Km(ATP) 0.00025 ± 2.5e-05 M, Km(AMP) 0.00055 ± 5.5e-05 M
  ATP + AMP => ADP; tissue muscle; kcat/Km(AMP) 4.5e+04 M^-1 s^-1, Km(AMP) 0.00084 ± 8.4e-05 M, concentration(Enzyme) 2e-05 mg/ml, kcat 38 ± 1.9 s^-1, Kd(ATP) 0.00015 ± 1.5e-05 M, Kd(AMP) 0.00024 ± 2.4e-05 M, kcat/Km(ATP) 7.4e+04 M^-1 s^-1, Km(ATP) 0.00051 ± 5.1e-05 M
  ATP + AMP => ADP; tissue muscle; concentration(Enzyme) 2e-05 mg/ml, kcat/Km(AMP) 28 M^-1 s^-1, Kd(AMP) 0.00074 ± 7.4e-05 M, Km(AMP) 0.0014 ± 0.00014 M, Km(ATP) 0.0003 ± 3e-05 M, Kd(ATP) 0.00017 ± 1.7e-05 M, kcat 0.04 ± 0.002 s^-1, kcat/Km(ATP) 133 M^-1 s^-1
  AMP + ATP => ADP; tissue muscle; kcat/Km(AMP) 23 M^-1 s^-1, Kd(ATP) 0.0007 ± 7e-05 M, Km(ATP) 0.0012 ± 0.00012 M, concentration(Enzyme) 2e-05 mg/ml, Km(AMP) 0.0018 ± 0.00018 M, kcat 0.04 ± 0.002 s^-1, kcat/Km(ATP) 34 M^-1 s^-1, Kd(AMP) 0.001 ± 0.0001 M
Geobacillus stearothermophilus: adenylate kinase (EC 2.7.4.3), adk (P27142). Source: Zinc, a novel structural element found in the family of bacterial adenylate kinases (PMID 1554691).
  ADP => AMP + ATP; recombinant; pH 7.4, 37 °C; concentration(unknown compound) 0.002 to 0.03 mg/ml, Vmax 0.00375 mol s^-1 g^-1, Km(ADP) 3.7e-05 M
  AMP + ATP => ADP; recombinant; pH 7.4, 37 °C; Km(ATP) 3.6e-05 M, Vmax 0.0048 mol s^-1 g^-1, concentration(unknown compound) 0.002 to 0.03 mg/ml, concentration(ATP) 0 to 0.001 M, concentration(AMP) 0.00014 M
  AMP + ATP => ADP; recombinant; pH 7.4, 37 °C; Km(AMP) 7.6e-05 M, concentration(AMP) 0 to 0.00014 M, Vmax 0.0048 mol s^-1 g^-1, concentration(unknown compound) 0.002 to 0.03 mg/ml, concentration(ATP) 0.001 M
  ADP => AMP + ATP; inhibited by Bis(5'-adenosyl) pentaphosphate; recombinant; pH 7.4, 37 °C; Ki(Bis(5'-adenosyl) pentaphosphate) 6e-08 M, concentration(unknown compound) 0.002 to 0.03 mg/ml
Homo sapiens: nucleoside-triphosphate---adenylate kinase (EC 2.7.4.10), AK4 (P27144). Source: Evidence of an intact N-terminal translocation sequence of human mitochondrial adenylate kinase 4 (PMID 19766732).
  AMP + ATP => ADP; rate law Michaelis-Menten; recombinant; pH 7.6, 37 °C; Km(AMP) 5.3e-06 ± 7e-07 M, concentration(unknown compound) 0.08 mg/ml, concentration(AMP) 1e-06 to 0.04 M, Vmax/Km(AMP) 0.2833 l g^-1 s^-1, concentration(ATP) 0.005 M, Vmax 1.5e-06 ± 3.167e-07 mol s^-1 g^-1
Homo sapiens: adenylate kinase (EC 2.7.4.3).
  ATP + AMP => ADP; rate law Michaelis-Menten; recombinant; pH 7.5; kcat 1100 s^-1, concentration(AMP) 0.005 M, concentration(ATP) 0.0001 to 0.002 M, concentration(unknown compound) 5e-06 to 1e-05 mg/ml, kcat/Km(ATP) 1.1e+07 M^-1 s^-1, Km(ATP) 0.0001 M
Homo sapiens: adenylate kinase (EC 2.7.4.3). Source: Adenosine triphosphate-adenosine-5`-monophosphate phosphotransferase from normal  human liver mitochondria. Isolation, chemical properties, and immunochemical comparison with Duchenne dystrophic serum aberrant adenylate kinase (PMID 6182143).
  ATP + AMP => ADP; tissue liver; concentration(ATP) 0.003 M, specific enz. activity 0.00467 mol s^-1 g^-1, Vmax 0.01733 ± 0.0006667 mol s^-1 g^-1, Kd(AMP) 5.6e-07 M, Kd(ATP) 1.2e-07 M, concentration(AMP) 0.001 M
  ADP => ATP + AMP; tissue liver; Kd(ADP) 5.25e-07 M, Vmax 0.01067 ± 5e-05 mol s^-1 g^-1, concentration(ATP) 0.003 M, concentration(AMP) 0.001 M, Kd(ADP) 1.68e-07 M, specific enz. activity 0.00467 mol s^-1 g^-1
Homo sapiens: adenylate kinase (EC 2.7.4.3), AK1 (P00568). Source: Human cytosolic adenylate kinase allelozymes; purification and characterization (PMID 1969292).
  AMP + ATP => ADP; tissue muscle; pH 7.4, 25 °C; Km(AMP) 0.00018 M, Km(ATP) 0.00023 M, specific enz. activity 0.007 katal g^-1, kcat 151.7 s^-1
  ADP => ATP + AMP; tissue muscle; pH 8.1, 30 °C; Km(ADP) 5e-05 M, Km(ADP) 0.00015 M
  ATP + AMP => ADP; tissue muscle; pH 7.4, 25 °C; specific enz. activity 0.02467 katal g^-1, Km(AMP) 0.00018 M, Km(ATP) 0.00023 M
  ADP => AMP + ATP; tissue muscle; pH 8.1, 30 °C; Km(ADP) 0.00015 M, Km(ADP) 5e-05 M
Homo sapiens: adenylate kinase (EC 2.7.4.3), AK1 (P00568). Source: The characterization of human adenylate kinases 7 and 8 demonstrates differences in kinetic parameters and structural organization among the family of adenylate kinase isoenzymes (PMID 21080915).
  ATP + AMP => ADP; recombinant; pH 7.6, 37 °C; concentration(unknown compound) 0.0004 mg/ml, Vmax/Km(AMP) 1.083 l g^-1 s^-1, concentration(AMP) 1e-06 to 0.01 M, concentration(ATP) 0.005 M, Vmax 0.0026 ± 0.0002 mol s^-1 g^-1, Km(AMP) 0.0024 ± 0.00084 M
Homo sapiens: adenylate kinase (EC 2.7.4.3), AK1 (P00568). Source: AMP (dAMP) kinase from human erythrocytes (PMID 211388).
  AMP + ATP => ADP; tissue erythrocyte; rate law Michaelis-Menten; pH 8, 25 °C; concentration(AMP) 0.001 M, Km(ATP) 9e-05 M, Vmax 0.05333 katal g^-1
  ADP => AMP + ATP; tissue erythrocyte; rate law Michaelis-Menten; pH 8, 25 °C; Km(ADP) 0.00011 M, concentration(ADP) 1e-05 to 5e-05 M, Vmax 0.05333 katal g^-1
  AMP + ATP => ADP; tissue erythrocyte; rate law Michaelis-Menten; pH 8, 25 °C; concentration(ATP) 0.001 M, Vmax 0.05333 katal g^-1, Km(AMP) 8e-05 M
Homo sapiens: adenylate kinase (EC 2.7.4.3), AK1 (P00568). Source: In vitro mutagenesis studies at the arginine residues of adenylate kinase. A revised binding site for AMP in the X-ray-deduced model (PMID 2157484).
  AMP + ATP => ADP; rate law Michaelis-Menten; recombinant; pH 7.5; kcat 751 s^-1, concentration(unknown compound) 5e-06 to 1e-05 mg/ml, concentration(ATP) 0.002 M, concentration(AMP) 0.0005 to 0.005 M, kcat/Km(AMP) 4.7e+06 M^-1 s^-1, Km(AMP) 0.00016 M
  ATP + AMP => ADP; kcat/Km(AMP) 4.2e+04 M^-1 s^-1, kcat 14.3 s^-1, Km(AMP) 0.00034 M
  ATP + AMP => ADP; Km(AMP) 0.00209 M, kcat 0.0557 s^-1, concentration(ATP) 0.002 M, concentration(Enzyme) 0.00013 to 0.00016 mg/ml, kcat/Km(AMP) 27 M^-1 s^-1, concentration(AMP) 0.0005 to 0.005 M
  ATP + AMP => ADP; Km(AMP) 0.00328 M, kcat/Km(AMP) 4.8 M^-1 s^-1, concentration(AMP) 0.0005 to 0.005 M, concentration(Enzyme) 0.00013 to 0.00016 mg/ml, kcat 0.0157 s^-1, concentration(ATP) 0.002 M
  ATP + AMP => ADP; concentration(AMP) 0.0005 to 0.005 M, Km(AMP) 0.00292 M, kcat 0.108 s^-1, concentration(ATP) 0.002 M, concentration(Enzyme) 0.00013 to 0.00016 mg/ml, kcat/Km(AMP) 37 M^-1 s^-1
  AMP + ATP => ADP; Km(ATP) 0.00184 M, concentration(AMP) 0.005 M, kcat 0.0387 s^-1, concentration(Enzyme) 0.00013 to 0.00016 mg/ml, kcat/Km(ATP) 21 M^-1 s^-1, concentration(ATP) 0.0001 to 0.002 M
Homo sapiens: adenylate kinase (EC 2.7.4.3), AK7 (Q96M32). Source: The characterization of human adenylate kinases 7 and 8 demonstrates differences in kinetic parameters and structural organization among the family of adenylate kinase isoenzymes (PMID 21080915).
  AMP + ATP => ADP; recombinant; pH 7.6, 37 °C; concentration(AMP) 1e-06 to 0.01 M, Km(AMP) 1e-06 ± 2e-07 M, Vmax 1.883e-05 ± 3.333e-07 mol s^-1 g^-1, Vmax/Km(AMP) 18.83 l g^-1 s^-1, concentration(unknown compound) 0.001 mg/ml, concentration(ATP) 0.005 M
Homo sapiens: adenylate kinase (EC 2.7.4.3), AK8 (Q96MA6). Source: The characterization of human adenylate kinases 7 and 8 demonstrates differences in kinetic parameters and structural organization among the family of adenylate kinase isoenzymes (PMID 21080915).
  ATP + AMP => ADP; recombinant; pH 7.6, 37 °C; concentration(ATP) 0.005 M, Vmax/Km(AMP) 9.75 l g^-1 s^-1, concentration(AMP) 1e-06 to 0.01 M, Vmax 4e-05 ± 7.667e-06 mol s^-1 g^-1, Km(AMP) 4.1e-06 ± 6e-07 M, concentration(unknown compound) 0.0008 mg/ml
Homo sapiens: nucleoside-phosphate kinase (EC 2.7.4.4), AK9 (Q5TCS8). Source: The human adenylate kinase 9 is a nucleoside mono- and diphosphate kinase (PMID 23416111).
  ATP + AMP => ADP; recombinant; pH 7.6, 37 °C; concentration(AMP) 0 to 0.001 M, Km(AMP) 4.8e-05 ± 7.5e-07 M, concentration(ATP) 0.005 M, concentration(unknown compound) 0.05 mg/ml
Oryctolagus cuniculus: adenylate kinase (EC 2.7.4.3).
  ATP + AMP => ADP; pH 8.5, 22 °C; Km(AMP) 0.00015 M, concentration(AMP) 2e-05 to 0.002 M, concentration(ATP) 0.001 M, kcat/Km(AMP) 1.15e+05 M^-1 s^-1, concentration(unknown compound) 0.00054 to 0.002 mg/ml, kcat 17 s^-1
  AMP + ATP => ADP; rate law Michaelis-Menten; pH 8, 22 °C; Km(ATP) 6.5e-05 M, concentration(AMP) 0.0017 M, concentration(ATP) 0 to 0.001 M
  AMP + ATP => ADP; rate law Michaelis-Menten; pH 8, 22 °C; Km(ATP) 0.00184 M, concentration(ATP) 0 to 0.0184 M, concentration(AMP) 0.0017 M
  AMP + ATP => ADP; rate law Michaelis-Menten; pH 8, 22 °C; concentration(AMP) 0 to 0.0017 M, Km(AMP) 0.00017 M, concentration(ATP) 0.001 M
  AMP + ATP => ADP; rate law Inhibition; pH 8, 22 °C; Ki(2-AminoAMP) 0.01 M
Penicillium chrysogenum: adenylate kinase (EC 2.7.4.3), ADK1 (B6GZ61). Source: Measurement of intracellular metabolites of primary metabolism and adenine nucleotides in chemostat cultivated Penicillium chrysogenum (PMID 16508996).
  ATP + AMP => ADP; Keq 1
Saccharomyces cerevisiae: adenylate kinase (EC 2.7.4.3).
  ADP => AMP + ATP; concentration(ADP) 0.00129 M, rate const. 0.00075 M s^-1, Keq 0.45, concentration(ATP) 0.00429 M, concentration(AMP) 0.00044 M
Saccharomyces cerevisiae: adenylate kinase (EC 2.7.4.3). Source: Schemes of flux control in a model of Saccharomyces cerevisiae glycolysis (PMID 12180966).
  ADP => AMP + ATP; unknown 100, unknown 45, concentration(AMP) 0.0002929 M, concentration(ATP) 0.002525 M, concentration(ADP) 0.001282 M
Saccharomyces cerevisiae: adenylate kinase (EC 2.7.4.3), ADK1 (P07170). Source: Stability, activity and structure of adenylate kinase mutants (PMID 7635152).
  ATP + AMP => ADP; cofactor Mg2+; rate law Michaelis-Menten; recombinant; pH 7.7, 25 °C; concentration(Mg2+) 0.005 M, concentration(AMP) 0.001 M, concentration(ATP) 0.0001 to 0.001 M, Km(ATP) 0.00012 M
  ATP + AMP => ADP; cofactor Mg2+; concentration(ATP) 0.0001 to 0.001 M, concentration(Mg2+) 0.005 M, Km(ATP) 0.00018 M, concentration(AMP) 0.001 M
  AMP + ATP => ADP; cofactor Mg2+; rate law Michaelis-Menten; recombinant; pH 7.7, 25 °C; Km(AMP) 0.00013 M, concentration(AMP) 0.0001 to 0.001 M, concentration(Mg2+) 0.005 M, concentration(ATP) 0.0016 M
  ATP + AMP => ADP; cofactor Mg2+; Km(AMP) 0.000247 M, concentration(ATP) 0.0016 M, concentration(AMP) 0.0001 to 0.001 M, concentration(Mg2+) 0.005 M
  AMP + ATP => ADP; cofactor Mg2+; Km(AMP) 0.000286 M, concentration(ATP) 0.0016 M, concentration(AMP) 0.0001 to 0.001 M, concentration(Mg2+) 0.005 M